Copper
Ctenopharyngodon idella, Comparative Toxicogenomics Database, MeSH D003300

Copper results in increased expression of mRNA:
- CASP3, CASP9, CAT, CLDN15A, IL1B, IL8, KEAP1, NFE2L2, RELA, SOD1, TGFB1, TNF (PMID 25461751)

Copper results in decreased expression of mRNA:
- CLDN12, CLDN3, CLDNB, MTOR, NFKBIA, OCLN, TJP1 (PMID 25461751)

Copper results in increased activity of protein:
- CAT, GSR, PRSS1 (PMID 24052363)

Effects on cell and tissue processes:
- Copper results in increased cellular response to DNA damage stimulus, in Gills (PMID 25461751)
- Copper results in increased glutathione derivative biosynthetic process, in Intestines (PMID 24052363)
- Copper results in increased glutathione derivative biosynthetic process, in Hepatopancreas (PMID 24052363)
- Copper results in increased lipid catabolic process, in Gills (PMID 25461751)
- Copper results in decreased lipid oxidation, in Hepatopancreas (PMID 24052363)
- Copper results in decreased lipid oxidation, in Intestines (PMID 24052363)
- Copper results in decreased polysaccharide catabolic process, in Hepatopancreas (PMID 24052363)
- Copper results in increased positive regulation of catalase activity, in Intestines (PMID 24052363)
- Copper results in increased positive regulation of catalase activity, in Hepatopancreas (PMID 24052363)
- Copper results in increased positive regulation of glutathione peroxidase activity, in Intestines (PMID 24052363)
- Copper results in increased positive regulation of glutathione peroxidase activity, in Hepatopancreas (PMID 24052363)
- Copper results in increased positive regulation of multicellular organism growth (PMID 24052363)
- Copper results in increased positive regulation of P-type sodium:potassium-exchanging transporter activity, in Intestines (PMID 24052363)
- Copper results in increased positive regulation of superoxide dismutase activity, in Intestines (PMID 24052363)
- Copper results in increased positive regulation of superoxide dismutase activity, in Hepatopancreas (PMID 24052363)
- Copper results in increased positive regulation of triglyceride catabolic process, in Hepatopancreas (PMID 24052363)
- Copper results in increased protein catabolic process, in Hepatopancreas (PMID 24052363)
- Copper results in decreased protein oxidation, in Hepatopancreas (PMID 24052363)
- Copper results in decreased protein oxidation, in Intestines (PMID 24052363)
- Copper results in increased reactive oxygen species metabolic process, in Gills (PMID 25461751)
